TFF2 (Homo sapiens): relations recorded in Comparative Toxicogenomics Database
This database curates links between chemicals and genes. Its gene-to-gene pairs are inferred by rule, often only because both genes are linked to the same chemical, so the cited papers may not show a direct effect.

TFF2 has its state changed by ADIPOQ [PMID 19081562, 20696891]; AKR1C3 [PMID 19010312, 20036328, 20696891]; BMP15 [PMID 20696891, 22366471]; BMP2 [PMID 20696891, 23313114]; CGA [PMID 19501113, 20378682, 20696891, 22451503]; CGB3 [PMID 8263139, 18191855, 19368227, 20130263, 20696891, 22429990 and 2 more]; CGB5 [PMID 8263139, 18191855, 19368227, 20130263, 20696891, 22429990 and 2 more]; CGB8 [PMID 8263139, 18191855, 19368227, 20130263, 20696891, 22429990 and 2 more]; COMT [PMID 15288375, 20696891]; CYP19A1 [PMID 9435150, 16024248, 16030167, 16054388, 16569475, 20696891 and 4 more]; CYP1A1 [PMID 20696891, 31374317]; CYP2C19 [PMID 9714305, 20696891]; ESR1 [PMID 16061840, 20696891]; ESRRA [PMID 20351196, 20696891]; FGF8 [PMID 20696891]; FGF9 [PMID 20696891, 22798350]; FSHB [PMID 8263139, 17028438, 18535249, 19081562, 19501113, 20696891 and 12 more]; GDF9 [PMID 20696891, 22366471]; HSD17B1 [PMID 16054388, 18855374, 20696891]; HSD17B12 [PMID 16166196, 17280614, 17641292, 20696891]; HSD17B2 [PMID 16054388, 20696891]; HSD17B4 [PMID 16054388, 20696891]; HSD17B7 [PMID 16054388, 20696891]; IGF1 [PMID 17656051, 19081562, 20696891, 21239528, 21315524, 22798350 and 2 more]; IGF2 [PMID 20696891, 24055520].
TFF2 has its state changed by LHB [PMID 8263139, 19394185, 20696891, 23433069]; NAMPT [PMID 20696891, 23315983]; PRL [PMID 2943108, 12650681, 20696891]; SULT1E1 [PMID 20696891]; TGFB1 [PMID 18635743, 20696891]; TNF [PMID 16030167, 20696891].
TFF2 is affected by 1,1,1-Trichloro-2-(o-chlorophenyl)-2-(p-chlorophenyl)ethane [PMID 18204070]; 17beta-estradiol [PMID 20696891, 31614463, 32145629]; 2-(2-amino-3-methoxyphenyl)chromen-4-one [PMID 30854615]; Copper [PMID 20971185]; L-ascorbic acid [PMID 17639512]; Resveratrol [PMID 23557933]; SB 203580 [PMID 30854615]; adenine [PMID 30854615]; belinostat [PMID 27188386]; benzo[a]pyrene [PMID 27901495]; deoxynivalenol [PMID 30854615]; disodium selenite [PMID 18175754]; entinostat [PMID 27188386]; fulvestrant [PMID 20696891]; hydralazine [PMID 17183730]; hydrogen peroxide [PMID 20044591]; isotretinoin [PMID 20436886]; quercetin [PMID 17639512]; silicon dioxide [PMID 25895662]; tamoxifen [PMID 15590111, 20696891]; valproic acid [PMID 17183730, 29154799].
TFF2 is in a complex with ESR1; NCOR1.